Reaction: diphosphate + alpha-muurolene = (2E,6E)-farnesyl diphosphate
Mass and charge balanced.

The same reaction in each source database:
- KEGG: trans,trans-Farnesyl diphosphate <=> alpha-Muurolene + Diphosphate
- MetaCyc: (2E,6E)-farnesyl diphosphate => (+)-alpha-muurolene + diphosphate
- Rhea: (2E,6E)-farnesyl diphosphate = alpha-muurolene + diphosphate
- ModelSEED: Farnesyldiphosphate = PPi + H+ + (+)-alpha-muurolene

Names: (2E,6E)-farnesyl-diphosphate diphosphate-lyase (cyclizing, alpha-muurolene-forming); alpha-muurolene synthase; RXN-8599.c
EC numbers: 4.2.3.-; 4.2.3.125 (alpha-muurolene synthase)
Source identifiers: KEGG R10004, MetaCyc RXN-8599, Rhea 33103, ModelSEED rxn25026
MetaNetX MNXR113392
